Pathway figure: Insulin signalling pathway
Paper: Type 2 Diabetes Mellitus and Alzheimer’s Disease: Role of Insulin Signalling and Therapeutic Implications. Andrea Tumminia, et al. Int J Mol Sci. 2018 Nov;19(11):3306. PMC6275025, F1
Text mining of the figure suggests these Homo sapiens genes: IRS1, PDK1, PTEN, IRS2, IRS4, GSK3B
Text mining of the figure suggests these Mus musculus genes: Irs1, Pdk1, Pten, Irs2, Irs3, Irs4, Gsk3b

Caption: Insulin signalling pathway. After insulin binding to the insulin receptor, autophosphorylation, which is essential for its activation, occurs. Then, the activated insulin receptor phosphorylates IRS proteins. IRSs activate PI3K, which catalyses the addition of a phosphate group to the membrane lipid PIP2, thereby converting it to PIP3. PTEN can convert PIP3 back to PIP2. Membrane-bound PIP3 recruits and activates PDK-1, which phosphorylates and activates Akt and atypical PKCs. Akt mediates most of insulin’s metabolic effects and in brain synaptic plasticity, neuronal homeostasis and memory. Abbreviations: IRS (insulin receptor substrate), PI3K (phosphatidylinositol 3 kinase), PIP2 (phosphatidylinositol 4,5-bisphosphate), PIP3 (phosphatidylinositol 3,4,5-trisphosphate), PTEN (phosphatase and tensin homolog), PDK-1 (phosphoinositide-dependent protein kinase-1), PKC (protein kinase c), Akt (protein kinase b), mTORC1 (mammalian target of rapamycin complex 1), GSK3β (glycogen synthase kinase 3β), FoxO (forkhead box O).
